AminoDHS (cpd08890) in ModelSEED biochemistry

formula C7H9NO4, charge 0, mass 171.0; SMILES [NH3+][C@@H]1CC(C(=O)[O-])=CC(=O)[C@H]1O; InChIKey NTKDYXWKDJOXSZ-XINAWCOVSA-N

Synonyms: (4S,5R)-5-azaniumyl-4-hydroxy-3-oxocyclohex-1-ene-1-carboxylate; 5-Amino-5-deoxy-3-dehydroshikimate; 5-Deoxy-5-amino-3-dehydroshikimic acid; 5-amino-5-deoxy-3-dehydroshikimate; 5-ammonio-5-deoxy-3-dehydroshikimate; 5-deoxy-5-amino-3-dehydroshikimate; 5-deoxy-5-amino-3-dehydroshikimic acid

KEGG C12108; MetaCyc CPD-10230; ChEBI 71963

Formed in:
- AminoDHQ => H2O + AminoDHS (rxn04446)
- NAD + 5-Deoxy-5-aminoshikimic acid <=> NADH + H+ + AminoDHS (rxn60393)
Consumed in:
- AminoDHS => H2O + H+ + AHBA (rxn04448, EC 4.2.1.144)